MNXR205195: reaction in the MetaNetX namespace

Reaction: CMP (MNXM1103302) + Ganglioside GM2 (d18:1/12:0) (MNXM1371871) = CMP-N-acetyl-beta-neuraminate (MNXM1103953) + Ganglioside GA2 (d18:1/12:0) (MNXM1371861)
Mass and charge balanced.
Compounds:
- CMP (MNXM1103302; chebi:60377), C9H12N3O8P, charge -2, SMILES NC1=NC(=O)N([C@@H]2O[C@H](COP(=O)([O-])[O-])[C@@H](O)[C@H]2O)C=C1
- Ganglioside GM2 (d18:1/12:0) (MNXM1371871; chebi:177482), C61H109N3O26, charge 0, SMILES CCCCCCCCCCCCC/C=C/[C@@H](O)[C@H](CO[C@@H]1O[C@H](CO)[C@@H](O[C@@H]2O[C@H](CO)[C@H](O[C@@H]3O[C@H](CO)[C@H](O)[C@H](O)[C@H]3NC(C)=O)[C@H](O[C@]3(C(=O)O)C[C@H](O)[C@@H](NC(C)=O)C([C@H](O)[C@H](O)CO)O3)[C@H]2O)[C@H](O)[C@H]1O)NC(=O)CCCCCCCCCCC
- CMP-N-acetyl-beta-neuraminate (MNXM1103953; chebi:57812), C20H29N4O16P, charge -2, SMILES CC(=O)N[C@H]1[C@H]([C@H](O)[C@H](O)CO)O[C@](OP(=O)([O-])OC[C@H]2O[C@@H](N3C=CC(N)=NC3=O)[C@H](O)[C@@H]2O)(C(=O)[O-])C[C@@H]1O
- Ganglioside GA2 (d18:1/12:0) (MNXM1371861; chebi:192101), C50H92N2O18, charge 0, SMILES CCCCCCCCCCCCC/C=C/[C@@H](O)[C@H](CO[C@@H]1O[C@H](CO)[C@@H](O[C@@H]2O[C@H](CO)[C@H](O[C@@H]3O[C@H](CO)[C@H](O)[C@H](O)[C@H]3NC(C)=O)[C@H](O)[C@H]2O)[C@H](O)C1O)NC(=O)CCCCCCCCCCC

The same reaction in each source database:
- VMH HMR_0849: CMP-N-acetyl-beta-neuraminate(2-) + GA2 => h + CMP + N-acetyl-beta-D-galactosaminyl-(1->4)-[alpha-N-acetylneuraminosyl-(2->3)]-beta-D-galactosyl-beta-D-glucosyl-(11)-ceramide ani...
